Curated chemical-gene interactions, Comparative Toxicogenomics Database
Organism: Rattus norvegicus

The compound results in increased activity of protein:
- Gsr, Hmox1, Nqo1 (PMID 22664424)
- Trpa1 (PMID 17314320)

The compound results in increased secretion of protein:
- Calca (PMID 30636360)
- Tac1 (PMID 16725114)

The compound results in increased expression of mRNA:
- Hmox1, Nqo1 (PMID 22664424)

The compound results in increased expression of protein:
- Hmox1, Nfe2l2 (PMID 22664424)

The compound results in decreased activity of protein:
- Cyp3a2 (PMID 22664424)

The compound results in decreased expression of mRNA:
- Cyp3a2 (PMID 22664424)

Interactions in context:
- the compound inhibits the reaction [Carbon Tetrachloride results in increased expression of AIF1 protein] (PMID 27241356)
- safranal inhibits the reaction [the compound results in increased secretion of CALCA protein] (PMID 30636360)
- the compound inhibits the reaction [9,10-Dimethyl-1,2-benzanthracene results in decreased activity of CAT protein] (PMID 25744308)
- the compound inhibits the reaction [Carbon Tetrachloride results in decreased activity of CAT protein] (PMID 27241356)
- the compound inhibits the reaction [[NR1I2 protein co-treated with Pregnenolone Carbonitrile] results in increased expression of CYP3A4 mRNA] (PMID 25069801)
- the compound inhibits the reaction [Carbon Tetrachloride results in increased activity of GPT protein] (PMID 27241356)
- the compound inhibits the reaction [Dietary Fats results in increased expression of GPT protein] (PMID 30927557)
- the compound inhibits the reaction [Streptozocin promotes the reaction [Dietary Fats results in increased expression of GPT protein]] (PMID 30927557)
- the compound inhibits the reaction [9,10-Dimethyl-1,2-benzanthracene results in decreased activity of GSR protein] (PMID 25744308)
- the compound inhibits the reaction [Carbon Tetrachloride results in decreased expression of HMOX1 protein] (PMID 27241356)
- the compound inhibits the reaction [Doxorubicin results in decreased expression of HMOX1 protein] (PMID 34635025)
- the compound inhibits the reaction [Dietary Fats results in increased expression of INS1 protein] (PMID 30927557)
- the compound inhibits the reaction [Streptozocin promotes the reaction [Dietary Fats results in increased expression of INS1 protein]] (PMID 30927557)
- the compound inhibits the reaction [Dietary Fats results in decreased expression of NFE2L2 protein] (PMID 30927557)
- the compound inhibits the reaction [Doxorubicin results in decreased expression of NFE2L2 protein] (PMID 34635025)
- the compound inhibits the reaction [[Streptozocin co-treated with Dietary Fats] results in decreased expression of NFE2L2 protein] (PMID 30927557)
- the compound inhibits the reaction [Dietary Fats results in decreased expression of PPARG protein] (PMID 30927557)
- the compound inhibits the reaction [[Streptozocin co-treated with Dietary Fats] results in decreased expression of PPARG protein] (PMID 30927557)
- the compound inhibits the reaction [Dietary Fats results in decreased expression of SLC2A2 protein] (PMID 30927557)
- the compound inhibits the reaction [Streptozocin promotes the reaction [Dietary Fats results in decreased expression of SLC2A2 protein]] (PMID 30927557)
- the compound inhibits the reaction [Carbon Tetrachloride results in increased expression of TNF mRNA] (PMID 27241356)
- the compound inhibits the reaction [Doxorubicin results in increased expression of TNF protein] (PMID 34635025)
- the compound inhibits the reaction [Doxorubicin results in increased expression of TNNI3 protein] (PMID 34635025)
- 2-(1,3-dimethyl-2,6-dioxo-1,2,3,6-tetrahydro-7H-purin-7-yl)-N-(4-isopropylphenyl)acetamide inhibits the reaction [the compound results in increased activity of TRPA1 protein] (PMID 27735854)
- the compound binds to and results in increased activity of TRPA1 protein (PMID 20086034)
- [the compound binds to and results in increased activity of TRPA1 protein] which results in increased transport of Calcium (PMID 20086034)

Effects on cell and tissue processes:
- the compound inhibits the reaction [Doxorubicin results in increased apoptotic chromosome condensation], in Myocytes, Cardiac (PMID 34635025)
- the compound results in increased behavioral response to chemical pain, in Dura Mater (PMID 29111112)
- Dronabinol inhibits the reaction [the compound results in increased behavioral response to chemical pain], in Dura Mater (PMID 29111112)
- Rimonabant inhibits the reaction [Dronabinol inhibits the reaction [the compound results in increased behavioral response to chemical pain]], in Dura Mater (PMID 29111112)
- the compound inhibits the reaction [Dietary Fats results in increased cholesterol biosynthetic process], in Serum (PMID 30927557)
- the compound inhibits the reaction [Streptozocin promotes the reaction [Dietary Fats results in increased cholesterol biosynthetic process]], in Serum (PMID 30927557)
- the compound inhibits the reaction [Dietary Fats results in increased creatine biosynthetic process], in Serum (PMID 30927557)
- the compound inhibits the reaction [Streptozocin promotes the reaction [Dietary Fats results in increased creatine biosynthetic process]], in Serum (PMID 30927557)
- the compound inhibits the reaction [[Doxorubicin results in increased detection of oxidative stress] which results in decreased abundance of Glutathione], in Heart (PMID 34635025)
- the compound inhibits the reaction [[Doxorubicin results in increased detection of oxidative stress] which results in decreased superoxide dismutase activity], in Heart (PMID 34635025)
- the compound inhibits the reaction [[Doxorubicin results in increased detection of oxidative stress] which results in increased abundance of Malondialdehyde], in Heart (PMID 34635025)
- the compound inhibits the reaction [[Doxorubicin results in increased detection of oxidative stress] which results in increased abundance of Nitric Oxide], in Heart (PMID 34635025)
- the compound inhibits the reaction [Dietary Fats results in increased gluconeogenesis], in Serum (PMID 30927557)
- the compound inhibits the reaction [Streptozocin promotes the reaction [Dietary Fats results in increased gluconeogenesis]], in Serum (PMID 30927557)
- the compound inhibits the reaction [9,10-Dimethyl-1,2-benzanthracene results in decreased glutathione biosynthetic process] (PMID 25744308)
- the compound inhibits the reaction [9,10-Dimethyl-1,2-benzanthracene results in decreased glutathione peroxidase activity] (PMID 25744308)
- the compound inhibits the reaction [Doxorubicin results in increased leukocyte migration involved in inflammatory response], in Myocytes, Cardiac (PMID 34635025)
- the compound inhibits the reaction [9,10-Dimethyl-1,2-benzanthracene results in increased lipid catabolic process] (PMID 25744308)
- the compound inhibits the reaction [Carbon Tetrachloride results in increased lipid catabolic process], in Liver (PMID 27241356)
- the compound inhibits the reaction [Dietary Fats results in increased lipid catabolic process], in Serum (PMID 30927557)
- the compound inhibits the reaction [Dietary Fats results in increased lipid catabolic process], in Liver (PMID 30927557)
- the compound inhibits the reaction [Streptozocin promotes the reaction [Dietary Fats results in increased lipid catabolic process]], in Serum (PMID 30927557)
- the compound inhibits the reaction [Streptozocin promotes the reaction [Dietary Fats results in increased lipid catabolic process]], in Liver (PMID 30927557)
- the compound inhibits the reaction [Doxorubicin results in increased necrotic cell death], in Myocardium (PMID 34635025)
- 2-(1,3-dimethyl-2,6-dioxo-1,2,3,6-tetrahydro-7H-purin-7-yl)-N-(4-isopropylphenyl)acetamide inhibits the reaction [the compound results in increased positive regulation of cytosolic calcium ion concentration], in HEK293 Cells (PMID 27735854)
- the compound results in increased positive regulation of cytosolic calcium ion concentration, in HEK293 Cells (PMID 27735854)
- the compound results in increased positive regulation of cytosolic calcium ion concentration, in Ganglia, Spinal, Sensory Receptor Cells, Cells, Cultured (PMID 29054683)
- TRPA1 promotes the reaction [the compound results in increased positive regulation of cytosolic calcium ion concentration], in HEK293 Cells (PMID 27735854)
- the compound results in increased positive regulation of monoatomic ion transmembrane transport, in Ganglia, Spinal, Neurons, Cells, Cultured (PMID 30636360)
- safranal inhibits the reaction [the compound results in increased positive regulation of monoatomic ion transmembrane transport], in Ganglia, Spinal, Neurons, Cells, Cultured (PMID 30636360)
- 2-(1,3-dimethyl-2,6-dioxo-1,2,3,6-tetrahydro-7H-purin-7-yl)-N-(4-isopropylphenyl)acetamide inhibits the reaction [the compound results in increased positive regulation of release of sequestered calcium ion into cytosol], in Ganglia, Spinal, Neurons, Cells, Cultured (PMID 30636360)
- the compound results in increased positive regulation of release of sequestered calcium ion into cytosol, in Ganglia, Spinal, Neurons, Cells, Cultured (PMID 30636360)
- the compound inhibits the reaction [9,10-Dimethyl-1,2-benzanthracene results in decreased superoxide dismutase activity] (PMID 25744308)
- the compound inhibits the reaction [Carbon Tetrachloride results in increased superoxide dismutase activity], in Liver (PMID 27241356)
- the compound inhibits the reaction [Doxorubicin results in decreased superoxide dismutase activity], in Heart (PMID 34635025)
- the compound inhibits the reaction [Dietary Fats results in increased triglyceride biosynthetic process], in Serum (PMID 30927557)
- the compound inhibits the reaction [Streptozocin promotes the reaction [Dietary Fats results in increased triglyceride biosynthetic process]], in Serum (PMID 30927557)
- the compound inhibits the reaction [Dietary Fats results in increased urea cycle], in Serum (PMID 30927557)
- the compound inhibits the reaction [Streptozocin promotes the reaction [Dietary Fats results in increased urea cycle]], in Serum (PMID 30927557)
- the compound results in increased urinary bladder smooth muscle contraction, in Urinary Bladder (PMID 30636360)
- safranal inhibits the reaction [the compound results in increased urinary bladder smooth muscle contraction], in Urinary Bladder (PMID 30636360)

Compound: allyl isothiocyanate (MeSH C004471)
